4-hydroxyphenylacetate degradation in Klebsiella oxytoca

Class: Aromatic compound metabolism

Sub-pathway: pyruvate and succinate semialdehyde from 4-hydroxyphenylacetate
Step 1 of 7: 4-hydroxyphenylacetate 3-monooxygenase oxygenase component, gene hpaB, UniProt Q48440, EC 1.14.14.9
  4-hydroxyphenylacetate + FADH2 + O2 = 3,4-dihydroxyphenylacetate + FAD + H2O + H(+) [RHEA:30595]
  Function: Utilizes FADH(2) supplied by HpaC or by another flavin reductase, to catalyze the hydroxylation of 4-hydroxyphenylacetic acid, leading to the production of 3,4-DHPA.
Step 1 of 7: 4-hydroxyphenylacetate 3-monooxygenase reductase component, gene hpaC, UniProt Q48441, EC 1.5.1.36
  a reduced flavin + NAD(+) = an oxidized flavin + NADH + 2 H(+) [RHEA:31303]
